Compound: RNA 2'-terminal-phosphate
KEGG compound C21652
Also called: (Ribonucleotide)n-2'-phosphate

## Properties
- Formula: C10H18O13P2R2(C5H8O6PR)n

## Reactions
- RNA terminal-2',3'-cyclic-phosphate + H2O <=> RNA 2'-terminal-phosphate (R11786, EC 3.1.4.58)

## Cross-references
- PubChem: 350078229
